Left side:
- (E)-(indol-3-yl)acetaldehyde oxime [(E)-indol-3-ylacetaldehyde oxime]: CHEBI:17545; formula C10H10N2O, charge 0; SMILES O/N=C/Cc1c[nH]c2ccccc12
- reduced [NADPH--hemoprotein reductase]: GENERIC:11964; reactive part FMNH2 (CHEBI:57618)
- O2 [dioxygen]: CHEBI:15379; formula O2, charge 0; SMILES O=O
Right side:
- 1-aci-nitro-2-(1H-indol-3-yl)ethane: CHEBI:136445; formula C10H10N2O2, charge 0; SMILES [O-][N+](O)=CCc1c[nH]c2ccccc12
- oxidized [NADPH--hemoprotein reductase]: GENERIC:11965; reactive part FMN (CHEBI:58210)
- H2O [water]: CHEBI:15377; formula H2O, charge 0; SMILES O
- H(+) [hydron]: CHEBI:15378; formula H, charge 1; SMILES [H+]
Reaction SMILES (left to right): O/N=C/CC1=CNC2=C1/C=C\C=C/2.CC1=C(C)C=C2C(=C1)NC1=C(NC(=O)NC1=O)N2C[C@H](O)[C@H](O)[C@H](O)COP(=O)([O-])[O-].O=O>>[O-][N+](O)=CCC1=CNC2=C1/C=C\C=C/2.CC1=C(C)C=C2C(=C1)/N=C1/C(=O)[N-]C(=O)N=C1N2C[C@H](O)[C@H](O)[C@H](O)COP(=O)([O-])[O-].[H]O[H].[H+]
Status: approved, chemically balanced.

Literature: PMID:12970475, PMID:11158532, PMID:21712415

These participants make up RHEA:52184: (E)-(indol-3-yl)acetaldehyde oxime + reduced [NADPH--hemoprotein reductase] + O2 = 1-aci-nitro-2-(1H-indol-3-yl)ethane + oxidized [NADPH--hemoprotein reductase] + H2O + H(+)
Cross-references: MetaCyc RXN-11413; KEGG R11735
Comment: RHEA:52184 part of RHEA:52180
